Reaction catalysed:
- putrescine + 2-oxoglutarate = 4-aminobutanal + L-glutamate
Rhea reactions: putrescine + 2-oxoglutarate = 1-pyrroline + L-glutamate + H2O (RHEA:12268); putrescine + 2-oxoglutarate = 4-aminobutanal + L-glutamate (RHEA:23816)
Cofactors recorded on its proteins: pyridoxal 5'-phosphate (47)
Pathways recorded on its proteins:
- Amine and polyamine degradation; putrescine degradation; 4-aminobutanal from putrescine (transaminase route) (47)
- Amino-acid degradation (1)

Swiss-Prot proteins (47 in 47 organisms):
- Citrobacter koseri (strain ATCC BAA-895 / CDC 4225-83 / SGSC4696): patA (A8APX8)
- Cronobacter sakazakii (strain ATCC BAA-894) (Enterobacter sakazakii): patA (A7MIU0)
- Enterobacter sp. (strain 638): patA (A4WEQ6)
- Escherichia coli (strain 55989 / EAEC): patA (B7LH08)
- Escherichia coli (strain ATCC 8739 / DSM 1576 / NBRC 3972 / NCIMB 8545 / WDCM 00012 / Crooks): patA (B1IRP4)
- Escherichia coli (strain K12 / DH10B): patA (B1XG77)
- Escherichia coli (strain K12 / MC4100 / BW2952): patA (C4ZQY9)
- Escherichia coli (strain K12): patA (P42588)
- Escherichia coli (strain SE11): patA (B6I445)
- Escherichia coli (strain SMS-3-5 / SECEC): patA (B1LF65)
- Escherichia coli (strain UTI89 / UPEC): patA (Q1R6Q7)
- Escherichia coli O127:H6 (strain E2348/69 / EPEC): patA (B7UIY0)
- Escherichia coli O139:H28 (strain E24377A / ETEC): patA (A7ZRV6)
- Escherichia coli O157:H7: patA (Q8XAN1)
- Escherichia coli O157:H7 (strain EC4115 / EHEC): patA (B5YRB3)
- Escherichia coli O17:K52:H18 (strain UMN026 / ExPEC): patA (B7ND61)
- Escherichia coli O1:K1 / APEC: patA (A1AFZ3)
- Escherichia coli O45:K1 (strain S88 / ExPEC): patA (B7MB08)
- Escherichia coli O6:H1 (strain CFT073 / ATCC 700928 / UPEC): patA (Q8FDF5)
- Escherichia coli O6:K15:H31 (strain 536 / UPEC): patA (Q0TD34)
- Escherichia coli O7:K1 (strain IAI39 / ExPEC): patA (B7NJT8)
- Escherichia coli O8 (strain IAI1): patA (B7LZM2)
- Escherichia coli O81 (strain ED1a): patA (B7N0M2)
- Escherichia coli O9:H4 (strain HS): patA (A8A4N0)
- Escherichia fergusonii (strain ATCC 35469 / DSM 13698 / CCUG 18766 / IAM 14443 / JCM 21226 / LMG 7866 / NBRC 102419 / NCTC 12128 / CDC 0568-73): patA (B7LQF8)
- Klebsiella pneumoniae subsp. pneumoniae (strain ATCC 700721 / MGH 78578): patA (A6TEB2)
- Klebsiella variicola (strain 342) (Klebsiella pneumoniae): patA (B5XTY7)
- Pectobacterium atrosepticum (strain SCRI 1043 / ATCC BAA-672) (Erwinia carotovora subsp. atroseptica): patA (Q6D6Y6)
- Salmonella agona (strain SL483): patA (B5F6B4)
- Salmonella arizonae (strain ATCC BAA-731 / CDC346-86 / RSK2980): patA (A9MPU4)
- Salmonella choleraesuis (strain SC-B67): patA (Q57JP1)
- Salmonella dublin (strain CT_02021853): patA (B5FHV3)
- Salmonella enteritidis PT4 (strain P125109): patA (B5QZ53)
- Salmonella gallinarum (strain 287/91 / NCTC 13346): patA (B5REH5)
- Salmonella heidelberg (strain SL476): patA (B4TIU6)
- Salmonella newport (strain SL254): patA (B4T688)
- Salmonella paratyphi A (strain AKU_12601): patA (B5BG29)
- Salmonella paratyphi A (strain ATCC 9150 / SARB42): patA (Q5PC95)
- Salmonella paratyphi B (strain ATCC BAA-1250 / SPB7): patA (A9N5Z8)
- Salmonella paratyphi C (strain RKS4594): patA (C0PYZ1)
- Salmonella schwarzengrund (strain CVM19633): patA (B4TVV2)
- Salmonella typhi: patA (Q8Z3L9)
- Salmonella typhimurium (strain LT2 / SGSC1412 / ATCC 700720): patA (Q8ZLX7)
- Shigella boydii serotype 4 (strain Sb227): patA (Q31WW1)
- Shigella flexneri: patA (Q83JJ8)
- Shigella flexneri serotype 5b (strain 8401): patA (Q0T0J2)
- Shigella sonnei (strain Ss046): patA (Q3YXH0)

This is EC 2.6.1.82, putrescine--2-oxoglutarate transaminase.
Other names: PAT; putrescine-alpha-ketoglutarate transaminase; putrescine aminotransferase; putrescine transaminase
Class: Transferases (EC 2.-.-.-) > Transferring nitrogenous groups (EC 2.6.-.-) > Transaminases (EC 2.6.1.-)
Comments:
- The enzymatic part of the reaction produces 4-aminobutanal that spontaneously cyclizes to form 1-pyrroline, which is a substrate for EC 1.2.1.19.
- Cadaverine and spermidine can also act as substrates.
- Forms part of the arginine catabolism pathway. cf. EC 2.6.1.113.
